7,8-dihydro-7,8-dihydroxykynurenate:NAD+ oxidoreductase
KEGG reaction R03251

Equation
7,8-Dihydro-7,8-dihydroxykynurenate + NAD+ <=> 7,8-Dihydroxykynurenate + NADH + H+

Compounds
* NAD+ (C00003, C21H28N7O14P2)
* NADH (C00004, C21H29N7O14P2)
* H+ (C00080, H)
* 7,8-Dihydroxykynurenate (C01111, C10H7NO5)
* 7,8-Dihydro-7,8-dihydroxykynurenate (C01249, C10H9NO5)

Substrate-product pairs
* NAD+ / NADH (RC00001)
* 7,8-Dihydroxykynurenate / 7,8-Dihydro-7,8-dihydroxykynurenate (RC00891)

Pathways
* Tryptophan metabolism (map00380)

Enzymes
* kynurenate-7,8-dihydrodiol dehydrogenase (EC 1.3.1.18)

Cross-references
* RHEA: 22251
